CIB1
Organism: Homo sapiens
Identifier: Q99828
Protein name: Calcium and integrin-binding protein 1

Regulation collected from pathway and interaction resources:
1. PLK2 (Serine/threonine-protein kinase PLK2) acts on CIB1 [HINT, HPRD, PhosphoPoint; PMID 10523297, 12651910]
2. PLK3 (Serine/threonine-protein kinase PLK3) acts on CIB1 [HINT, HPRD, PhosphoPoint; PMID 10523297, 11039900]
3. PRKDC (DNA-dependent protein kinase catalytic subunit) acts on CIB1 [HPRD, InnateDB, Lit-BM-17, PhosphoPoint; PMID 15190070, 9372844]
4. PRKD2 (Serine/threonine-protein kinase D2) acts on CIB1 [PhosphoSite, iPTMnet; PMID 23503467]
5. PTK2 (Focal adhesion kinase 1) acts on CIB1 [Adhesome, HPRD, PhosphoPoint; PMID 12881299]
6. RAC3 (Ras-related C3 botulinum toxin substrate 3) activates CIB1 [HPRD, Lit-BM-17, SIGNOR; PMID 11756406]
7. STUB1 (E3 ubiquitin-protein ligase CHIP) inhibits CIB1 [SIGNOR; PMID 33082516]
8. Phosphorylation at Ser78 by PRKD2 [PhosphoSite]
9. Binding partners, no direction known: EXOSC10 [HPRD, SPIKE; PMID 15231747, 17145710]; ITGA2 [Adhesome, SPIKE; PMID 16582881]; MAP3K5 [DIP, HINT, IntAct, Lit-BM-17; PMID 19805025, 29644863]; NBR1 [HPRD, SPIKE; PMID 11856312, 16713569]; PSEN1 [HPRD, MPPI; PMID 10366599]; PSEN2 [HPRD, Lit-BM-17, MPPI, SPIKE; PMID 10366599]; TERT [HINT, HPRD, InnateDB, Lit-BM-17; PMID 15190070, 20959453]; UBR5 [HPRD, Lit-BM-17; PMID 12011095]; WASL [IntAct, Lit-BM-17, SPIKE; PMID 16582881]

Intercellular roles and location: intracellular, intracellular intercellular related, plasma membrane